# DnaJ homolog subfamily B member 2
KEGG ortholog K09508
Symbol: DNAJB2

Pathways
- Protein processing in endoplasmic reticulum (map04141)

Diseases
- Distal hereditary motor neuropathies (H00856)

Functional classification
- KEGG Orthology (KO) > Brite Hierarchies > Protein families: genetic information processing > Chaperones and folding catalysts
- Chaperones and folding catalysts > Heat shock proteins > HSP40 / DNAJ

Genes in model organisms
- Homo sapiens (human): DNAJB2
- Mus musculus (house mouse): Dnajb2
- Rattus norvegicus (rat): Dnajb2
- Danio rerio (zebrafish): dnajb2

References
- Claeys KG et al. DNAJB2 expression in normal and diseased human and mouse skeletal muscle. Am J Pathol 176:2901-10 (2010) doi:10.2353/ajpath.2010.090663
